Organism: Actinomadura kijaniata (Actinomadura namibiensis)

Member: dTDP-3,4-didehydro-2,6-dideoxy-alpha-D-glucose 3-reductase, gene KijD10, UniProt B3TMR8, EC 1.1.1.384
  dTDP-4-dehydro-2,6-dideoxy-alpha-D-glucose + NADP(+) = dTDP-3,4-didehydro-2,6-dideoxy-alpha-D-glucose + NADPH + H(+) [RHEA:44624] PMID:21598943
  Evidence for the pathway: curator inference (PMID:21598943)

Pathway: Antibiotic biosynthesis in Actinomadura kijaniata (Actinomadura namibiensis).
